Bordbar2011_HumanErythrocyte_MetabolicNetwork (BioModels MODEL1106080000): Heme Biosynthesis
Organism: Homo sapiens
7 reactions and 8 genes.

- 2 5-Amino-4-oxopentanoate -> H+ + 2 H2O + Porphobilinogen in the cytoplasm. porphobilinogen synthase (EC 4.2.1.24), encoded by Alad.1 or Alad.2.
- H2O + 4 Porphobilinogen -> Hydroxymethylbilane + 4 Ammonium in the cytoplasm. hydroxymethylbilane synthase (EC 2.5.1.61, 4.3.1.8), encoded by Hmbs.1.
- Hydroxymethylbilane -> H2O + Uroporphyrinogen III in the cytoplasm. uroporphyrinogen-III synthase (EC 4.2.1.75), encoded by Uros.1.
- 4 H+ + Uroporphyrinogen III -> 4 CO2 + Coproporphyrinogen III in the cytoplasm. uroporphyrinogen decarboxylase (uroporphyrinogen III) (EC 4.1.1.37), encoded by Urod.1.
- Coproporphyrinogen III + 2 H+ + O2 -> 2 CO2 + 2 H2O + Protoporphyrinogen IX in the cytoplasm. coproporphyrinogen oxidase (O2 required) (EC 1.3.3.3), encoded by Cpox.1.
- 1.5 O2 + Protoporphyrinogen IX -> 3 H2O + Protoporphyrin in the cytoplasm. protoporphyrinogen oxidase (aerobic) (EC 1.3.3.4), no gene assigned.
- Fe2+ + Protoporphyrin -> 2 H+ + Protoheme in the cytoplasm. Ferrochelatase (EC 4.99.1.1), encoded by Fech.1 or Fech.2.

Genes: Cpox.1, Fech.1, Fech.2, Hmbs.1, Alad.1, Alad.2, Uros.1, Urod.1